Pathway figure: Proposed model demonstrating signaling events involved in  apo(a)-mediated endothelial cell contraction and increased permeability
Paper: Apolipoprotein(a), through Its Strong Lysine-binding Site in  KIV10, Mediates Increased Endothelial Cell Contraction and  Permeability via a Rho/Rho Kinase/MYPT1-dependent  Pathway. Taewoo Cho, et al. J Biol Chem. 2008 Nov 7;283(45):30503-30512. PMC2662143, F8
Possible Homo sapiens genes, matched automatically to the figure's text: APOA1, RHO, RHOD, RHOA, RHOB, RHOC, GRK1, CDH5, MLC1, MYLK, MYLK2, MYLK3

Caption: Proposed model demonstrating signaling events involved in apo(a)-mediated endothelial cell contraction and increased permeability. Binding of apo(a) to a putative receptor results in activation of Rho, which binds to and activates its downstream effector Rho kinase (RhoK). MLC is activated through phosphorylation of the MLC by Ca2+/calmodulin-activated MLC kinase (MLCK). RhoK enhances MLC phosphorylation through inactivation of MLC phosphatase by direct phosphorylation of its 130-kDa regulatory subunit (MYPT1). RhoK is also able to promote VE-cadherin dispersion. This, together with increased stress fiber formation, combines to promote loss of cell-cell contact and thus decreased endothelial barrier function (i.e. increased vascular permeability). The effects of apo(a) are blocked by the lysine analogue ε-ACA.
